DBH (Homo sapiens): relations recorded in Recon X
These relations were computed from reaction records, so a cited paper may support only one of the underlying steps.

DBH catalyses a step that follows the step catalysed by GLRX [PMID 567644, 2394726, 11297543, 14416204]; PRDX6 [PMID 9164836]; SLC22A2 [PMID 12883891]; SLC22A3 [PMID 12883891]; SLC23A1 [PMID 567644, 10471399, 10556483, 10556521, 10631088, 11396616 and 4 more]; SLC6A2 [PMID 12719981]; SLC6A3 [PMID 567644, 12719981, 14416204].
DBH catalyses a step that precedes the step catalysed by AOC2 [PMID 8920635, 9653080, 15035803]; AOC3 [PMID 8920635, 9653080, 15035803]; COMT [PMID 567644, 14416204, 17880176]; COMTD1; GLRX [PMID 11297543]; MAOA [PMID 567644, 8920635, 9653080, 11812236, 14416204, 15035803]; MAOB [PMID 8920635, 9653080, 15035803]; PNMT [PMID 567644, 11900856, 13863458, 14416204]; SLC18A2 [PMID 12827358, 15383652]; SLC22A2 [PMID 12883891]; SLC22A3 [PMID 12883891]; SLC2A1 [PMID 2656669, 3170580, 8504756, 9230074, 10421229, 12750891 and 1 more]; SLC2A3 [PMID 2656669, 3170580, 8504756, 9230074, 10421229, 12750891 and 1 more]; SLC2A4 [PMID 2656669, 3170580, 8504756, 9230074, 10421229, 12750891 and 1 more]; SLC6A2 [PMID 12719981]; SLC6A3 [PMID 12719981].
DBH controls consumption of L-ascorbate [PMID 567644, 1857555, 3443096, 7961964, 14416204]; dopaminium(1+) [PMID 567644, 1857555, 3443096, 7961964, 14416204].
DBH controls production of dehydroascorbide(1-); noradrenaline.